Curated chemical-gene interactions, Comparative Toxicogenomics Database
Organism: Oryctolagus cuniculus

Interactions in context:
- CXCL1 protein results in increased abundance of the compound (PMID 14505796)

Compound: Inositol Phosphates (MeSH D007295)
